1,7-Dimethyluric acid (cpd15072) in ModelSEED biochemistry

formula C7H8N4O3, charge 0, mass 196.0; SMILES Cn1c(=O)[nH]c2[nH]c(=O)n(C)c2c1=O; InChIKey NOFNCLGCUJJPKU-UHFFFAOYSA-N

Synonyms: 1,7-dimethylurate

KEGG C16356; MetaCyc CPD-12483

Formed in:
- Paraxanthine => 1,7-Dimethyluric acid (rxn07735, EC 1.14.14.1)
- H2O + O2 + Paraxanthine => H2O2 + 1,7-Dimethyluric acid (rxn07767, EC 1.17.3.2)
- H2O + Paraxanthine => 2 H+ + 1,7-Dimethyluric acid (rxn32335, EC 1.14.14.1)